L-arginine biosynthesis in Leptothrix cholodnii (strain ATCC 51168 / LMG 8142 / SP-6) (Leptothrix discophora (strain SP-6))

Class: Amino-acid biosynthesis

Sub-pathway: L-arginine from L-ornithine and carbamoyl phosphate
Step 3 of 3: Argininosuccinate lyase, gene argH (Lcho_3091), UniProt B1Y070, EC 4.3.2.1
  2-(N(omega)-L-arginino)succinate = fumarate + L-arginine [RHEA:24020]
  Location: Cytoplasm
  Evidence for the pathway: by sequence model
